EC 3.4.22.28: picornain 3C (BRENDA) (part 4 of 7)
Reaction: Selective cleavage of Gln-/-Gly bond in the poliovirus polyprotein. In other picornavirus reactions Glu may be substituted for Gln, and Ser or Thr for Gly

Bonderoff, J.M.; Larey, J.L.; Lloyd, R.E. Cleavage of poly(A)-binding protein by poliovirus 3C proteinase inhibits viral internal ribosome entry site-mediated translation (2008), J. Virol., 82, 9389-9399.
Organisms: Enterovirus C
Natural substrates and products: poly(A)-binding protein + H2O -> fragments of poly(A)-binding protein (inhibition of viral internal ribosome entry site-mediated translation, cleavage of poly(A)-binding protein by 3Cpro is a necessary component for host translation shutoff)
Specific activity: 3Cpro inhibits cap-independent translation mediated by the poliovirus internal ribosome entry site in a dose-dependent manner in HeLa translation extracts displaying cap-poly(A) synergy, 3Cpro-induced translation inhibition can be partially rescued by addition of recombinant poly(A)-binding protein in vitro; combined 2Apro and 3Cpro result in a net stimulation of poliovirus internal ribosome entry site-mediated translation, the resulting rate of translation is about 3fold greater than the control value but not as great as the 4fold stimulation of translation from preincubation with 2Apro alone
Source tissue: infected cell
Variants: C147A (catalytically inactive 3C proteinase has only a modest effect on translation when high doses are added to lysates, and proteinase that is heat inactivated at 70°C for 15 min has no significant effect on translation)
pH optimum: 7.4 (assay at)
Temperature optimum: 37 °C (assay at)
Cloning: poliovirus His-3Cpro is expressed in Escherichia coli from pET-3C
Purification: His-3Cpro is purified using Ni-nitrilotriacetic acid chelating resin under non-denaturing conditions
Names used: 3C proteinase; 3Cpro

Lu, Z.; Bao, H.; Cao, Y.; Sun, P.; Guo, J.; Li, P.; Bai, X.; Chen, Y.; Xie, B.; Li, D.; Liu, Z.; Xie, Q. Protection of guinea pigs and swine by a recombinant adenovirus expressing O serotype of foot-and-mouth disease virus whole capsid and 3C protease (2008), Vaccine, 26 Suppl 6, G48-G53.
Organisms: picornaviridae
Cloning: 2 recombinant adenoviruses are constructed expressing foot-and-mouth disease virus capsid and 3C/3CD proteins in replicative deficient human adenovirus type 5 vector, production of adeno-FMD hybrid virus, about 50% of vaccinated pigs can be protected after virus challenge when the LPB-ELISA antibody titers are between 4 and 45
Names used: 3C protein; picornain 3C

Rivera, C.I.; Lloyd, R.E. Modulation of enteroviral proteinase cleavage of poly(A)-binding protein (PABP) by conformation and PABP-associated factors (2008), Virology, 375, 59-72.
Organisms: Enterovirus C
Natural substrates and products: poly(A) binding protein + H2O -> fragments of poly(A) binding protein (contains 2 main cleavage sites for 3C proteinase within the proline-rich linker domain, cleavage of recombinant protein with 3C proteinase heavily favors the 3Cpro primary cleavage site Q537/G538 over the 3CAlt cleavage site Q413/T414); Ras-GTPase activating protein SH3 domain-binding protein 1 + H2O -> fragments of Ras-GTPase activating protein SH3 domain-binding protein 1
Activators (+): proteinase-active polypeptide precursor (3CD) and mature 3Cpro have equivalent cleavage activity on purified poly(A) binding protein, but only 3Cpro cleavage activity is stimulated by poly(A) binding protein-binding viral RNA
Inhibitors (-): eukaryotic release factor 3 (increasing concentrations of recombinant His-tagged eRF3 lead to partial inhibition of 3Cpro-proteolytic cleavage of poly(A) binding protein that increases modestly); PABP-interacting protein 2 (increasing concentrations of 1-3 microg inhibit cleavage of poly(A) binding protein by 3Cpro in a dose-dependent manner)
Specific activity: 3Cpro cleavage of endogenous poly(A) binding protein in HeLa S10 lysates displays a rapid initial cleavage rate where 70% cleavage requires only 10 min incubation but very little additional substrate is cleaved upon extended incubation periods; addition of increasing concentrations of PABP-interacting protein 1 do not affect 3Cpro-mediated cleavage of poly(A) binding protein, at the highest concentration (3 microg) of PABP-interacting protein 1 tested, increasing concentrations of 3Cpro (1-3 microg) lead to a dose-dependent increase in cleavage of poly(A) binding protein; biphasic poly(A) binding protein cleavage kinetics by 3Cpro, about 30% of total protein is rapidly cleaved in 10 min, followed by a much slower cleavage rate that does not reach completion by 60 min or extended incubation periods; cleavage kinetics analysis indicates that poly(A) binding protein exists in multiple conformations, some of which are resistant to 3Cpro cleavage and can be modulated by reducing potential; poly(A) binding protein on cellular polysomes is cleaved only by 3Cpro; poly(A) binding protein sediments with non-ribosome fractions, 40S and 80S ribosomes and polysome fractions, addition of 3Cpro to each of these fractions leads to partial cleavage in every case, and only slightly higher percent cleavage of poly(A) binding protein in polysome fractions or 40S-80S fractions; the Ras-GTPase activating protein SH3 domain-binding protein 1 is rapidly cleaved by 3Cpro to completion when supplied as purified recombinant protein or as endogenous protein in HeLa S10 lysates; while only 40-75% of poly(A) binding protein in S10 lysates is cleaved in vitro by 3Cpro, a crude ribosome pellet fraction, which is deficient in endogenous PABP-interacting protein 2, is cleaved by 95%
Source tissue: infected cell
pH optimum: 7.4 (assay at)
Temperature optimum: 37 °C (assay at)
Names used: 3C proteinase; 3Cpro

de Breyne, S.; Bonderoff, J.M.; Chumakov, K.M.; Lloyd, R.E.; Hellen, C.U. Cleavage of eukaryotic initiation factor eIF5B by enterovirus 3C proteases (2008), Virology, 378, 118-122.
Organisms: coxsackievirus, Enterovirus C
Protein: Coxsackie B virus (CVB) [coxsackievirus]
Natural substrates and products: eukaryotic initiation factor + H2O -> eukaryotic initiation factor 1-478 + eukaryotic initiation factor 479-? (cleaveage at a single site, rabbit eIF5B is proteolytically cleaves during coxsackievirus infection of cultured cells, beginning at 3 h post-infection and increasing thereafter) [coxsackievirus]; eukaryotic initiation factor + H2O -> eukaryotic initiation factor 1-478 + eukaryotic initiation factor 479-? (cleaveage at a single site, rabbit eIF5B is proteolytically cleaves during poliovirus infection of cultured cells, beginning at 3 hours post-infection and increasing thereafter) [Enterovirus C]
Source tissue: commercial preparation (recombinant HRV14 3Cpro) [coxsackievirus]
pH optimum: 7.5 (assay at, 150 mM NaCl, 50 mM Tris-HCl) [Enterovirus C, coxsackievirus]
Cloning: expressed in HEK-293T cells [Enterovirus C, coxsackievirus]; recombinant 3Cpro is expressed in Escherichia coli [Enterovirus C, coxsackievirus]
Names used: 3C protease [Enterovirus C, coxsackievirus]; 3Cpro [Enterovirus C, coxsackievirus]; picornain 3C [Enterovirus C, coxsackievirus]

Klopfleisch, C.; Minh, L.Q.; Giesow, K.; Curry, S.; Keil, G.M. Effect of foot-and-mouth disease virus capsid precursor protein and 3C protease expression on bovine herpesvirus 1 replication (2010), Arch. Virol., 155, 723-731.
Organisms: Bovine alphaherpesvirus 1, Bovine alphaherpesvirus 1 Schoenboeken, Foot-and-mouth disease virus, Foot-and-mouth disease virus A Iran 97
Substrates and products: P1-2A polyprotein + H2O -> hydrolyzed P1-2A polyprotein [Foot-and-mouth disease virus, Bovine alphaherpesvirus 1, Foot-and-mouth disease virus A Iran 97, Bovine alphaherpesvirus 1 Schoenboeken]
Function: physiological function (expression of a functional 3C protease, in combination with the capsid protein precursor P1 or alone, is not compatible with productive replication of bovine herpesvirus 1) [Bovine alphaherpesvirus 1]
Cloning: expressed in COS-7 cells [Foot-and-mouth disease virus, Bovine alphaherpesvirus 1]
Names used: 3C protease [Foot-and-mouth disease virus, Bovine alphaherpesvirus 1]; 3CP [Foot-and-mouth disease virus, Bovine alphaherpesvirus 1]

Im, I.; Lee, E.S.; Choi, S.J.; Lee, J.Y.; Kim, Y.C. Structure-activity relationships of heteroaromatic esters as human rhinovirus 3C protease inhibitors (2009), Bioorg. Med. Chem. Lett., 19, 3632-3636.
Organisms: Human rhinovirus sp.
Inhibitors (-): 2-aminopyridin-3-yl furan-2-carboxylate (24% inhibition at 0.001 mM); 2-carbamoylpyridin-3-yl furan-2-carboxylate (14% inhibition at 0.001 mM); 2-oxo-1,2-dihydroquinolin-4-yl furan-2-carboxylate (98% inhibition at 0.001 mM); 3-carbamoylphenyl furan-2-carboxylate (5% inhibition at 0.001 mM); 5-bromopyridin-3-yl (2E)-3-phenylprop-2-enoate (63% inhibition at 0.001 mM); 5-bromopyridin-3-yl 3-phenylpropanoate (34% inhibition at 0.001 mM); 5-bromopyridin-3-yl furan-2-carboxylate (most potent inhibitor, 90% inhibition at 0.001 mM); 5-chloropyridin-3-yl 1H-pyrazole-3-carboxylate (82% inhibition at 0.001 mM); 5-chloropyridin-3-yl 2-(diphenylmethyl)-4-ethoxy-1,3-oxazole-5-carboxylate (5% inhibition at 0.001 mM); 5-chloropyridin-3-yl 2-benzyl-4-ethoxy-1,3-oxazole-5-carboxylate (5% inhibition at 0.001 mM); 5-chloropyridin-3-yl 3-[4-(trifluoromethyl)phenyl]-3H-pyrrole-5-carboxylate (40% inhibition at 0.001 mM); 5-chloropyridin-3-yl 4-ethoxy-2-(naphthalen-2-yl)-1,3-oxazole-5-carboxylate (34% inhibition at 0.001 mM); 5-chloropyridin-3-yl 4-ethoxy-2-[(E)-2-phenylethenyl]-1,3-oxazole-5-carboxylate (87% inhibition at 0.001 mM); 5-chloropyridin-3-yl 5-(4-chlorophenyl)furan-2-carboxylate (89% inhibition at 0.001 mM); 5-chloropyridin-3-yl 5-(4-methylphenyl)furan-2-carboxylate (79% inhibition at 0.001 mM); 5-chloropyridin-3-yl 5-(4-nitrophenyl)furan-2-carboxylate (60% inhibition at 0.001 mM); 5-chloropyridin-3-yl 5-phenylfuran-2-carboxylate (80% inhibition at 0.001 mM); 5-chloropyridin-3-yl benzoate (59% inhibition at 0.001 mM); 5-chloropyridin-3-yl furan-2-carboxylate (87% inhibition at 0.001 mM); 5-chloropyridin-3-yl naphthalene-1-carboxylate (75% inhibition at 0.001 mM); 5-chloropyridin-3-yl naphthalene-2-carboxylate (80% inhibition at 0.001 mM); 5-chloropyridin-3-yl thiophene-2-carboxylate (64% inhibition at 0.001 mM); pyridin-3-yl furan-2-carboxylate (8% inhibition at 0.001 mM); rupintrivir (AG7088)
IC50: 0.00008 mM for 5-bromopyridin-3-yl furan-2-carboxylate (in 50 mM Tris (pH 7.6), 1 mM EDTA, at 30°C); 0.0002 mM for 2-oxo-1,2-dihydroquinolin-4-yl furan-2-carboxylate (in 50 mM Tris (pH 7.6), 1 mM EDTA, at 30°C); 0.00029 mM for 5-chloropyridin-3-yl 1H-pyrazole-3-carboxylate (in 50 mM Tris (pH 7.6), 1 mM EDTA, at 30°C); 0.00069 mM for 5-chloropyridin-3-yl 4-ethoxy-2-[(E)-2-phenylethenyl]-1,3-oxazole-5-carboxylate (in 50 mM Tris (pH 7.6), 1 mM EDTA, at 30°C); 0.00071 mM for 5-chloropyridin-3-yl naphthalene-2-carboxylate (in 50 mM Tris (pH 7.6), 1 mM EDTA, at 30°C)
Cloning: expressed in Escherichia coli BL21(DE3) cells
Purification: using the IMPACT-CN system
Names used: 3C protease; 3Cpro

Zunszain, P.A.; Knox, S.R.; Sweeney, T.R.; Yang, J.; Roque-Rosell, N.; Belsham, G.J.; Leatherbarrow, R.J.; Curry, S. Insights into cleavage specificity from the crystal structure of foot-and-mouth disease virus 3C protease complexed with a peptide substrate (2010), J. Mol. Biol., 395, 375-389.
Organisms: Foot-and-mouth disease virus
Natural substrates and products: picornavirus polyprotein + H2O -> hydrolyzed picornavirus polyprotein
Substrates and products: APAKELLNFD + H2O -> APAKE + LLNFD; APAKQLLNFD + H2O -> APAKQ + LLNFD; the foot-and-mouth disease virus 3Cpro to cleaves sequences containing either P1-Gln or P1-Glu
Variants: C142L (introduction of the C142L mutation into a type O1K FMDV has no significant effect on the infectivity of the virus in tissue culture); C163A (inactive); C31A (the single mutation reduces the rate of cleavage of the APAKQLLNFD peptide by about 3fold); C31A/L47A (the double mutation causes only a very slight further reduction in cleavage activity of the APAKQLLNFD peptide compared to the single mutation C31A); D84E (cleavage by the D84E mutant is about 200times slower than cleavage by wild type enzyme)
Crystal structure: in complex with substrate APAKQLLNFD, sitting drop vapor diffusion method, using 40-42.5% (w/v)polyethylene glycol 400, 0.2 M LiSO4 and 0.1 M Tris (pH 8.0), and in complex with substrate APAKELLNFD, sitting drop vapor diffusion method, using 41-43% (w/v) polyethylene glycol 400, 0.2 M LiSO4 and 0.1 M Tris (pH 8.0)
Cloning: expressed in Escherichia coli BL21(DE3) cells
Purification: Talon beads chromatography
Names used: 3C protease; 3CP

Ghildyal, R.; Jordan, B.; Li, D.; Dagher, H.; Bardin, P.G.; Gern, J.E.; Jans, D.A. Rhinovirus 3C protease can localize in the nucleus and alter active and passive nucleocytoplasmic transport (2009), J. Virol., 83, 7349-7352.
Organisms: Human rhinovirus sp.
Substrates and products: nucleoporin + H2O -> ?
Function: physiological function (human rhinovirus 3C protease contributes to host cell shutoff in infected cells by localizing in the nucleus and facilitating nuclear pore breakdown)
Cloning: green fluorescent protein-tagged enzyme is expressed in COS-7 cells
Names used: 3C protease

Lei, X.; Liu, X.; Ma, Y.; Sun, Z.; Yang, Y.; Jin, Q.; He, B.; Wang, J. The 3C protein of enterovirus 71 inhibits retinoid acid-inducible gene I-mediated interferon regulatory factor 3 activation and type I interferon responses (2010), J. Virol., 84, 8051-8061.
Organisms: Enterovirus A71
Function: physiological function (the 3C protein is able to inhibit virus-induced activation of the interferon-beta promoter. When expressed in mammalian cells, the 3C protein suppresses retinoid acid-inducible gene-I signaling by disruption of the acid-inducible gene-I-interferon promoter-stimulating factor-1 complex and interferon regulatory factor 3 nuclear translocation. Enterovirus 71 infection does not stimulate the expression of interferon-beta, interferon-stimulated genes 54, 56, and tumor necrosis factor-alpha in rhabdomyosarcoma cells. The 3C protein of enterovirus 71 is able to inhibit virus-induced activation of the interferon-beta promoter and inhibits interferon-beta expression by targeting the adaptor retinoid acid-inducible gene I)
Names used: 3C protein

Weng, K.F.; Li, M.L.; Hung, C.T.; Shih, S.R. Enterovirus 71 3C protease cleaves a novel target CstF-64 and inhibits cellular polyadenylation (2009), PLoS Pathog., 5, e1000593.
Organisms: Enterovirus A71
Substrates and products: CstF-64 protein + H2O -> ? (CstF-64 protein is short for cleavage stimulation factor, 39 pre-RNA, subunit 2, 64 kD. The 3Cpro cleavage sites are located at position 251 in the N-terminal P/G-rich domain and at multiple positions close to the C-terminus of CstF-64 (around position 500)); picornavirus 3Cpro generally cleaves peptides at the Gln/Gly junction
Function: physiological function (3Cpro cleavage inactivates CstF-64 and impairs the host cell polyadenylation in vitro, as well as in virus-infected cells)
Names used: 3C protease; 3Cpro

Hussey, R.J.; Coates, L.; Gill, R.S.; Erskine, P.T.; Coker, S.F.; Mitchell, E.; Cooper, J.B.; Wood, S.; Broadbridge, R.; Clarke, I.N.; Lambden, P.R.; Shoolingin-Jordan, P.M. A Structural Study of Norovirus 3C Protease Specificity: Binding of a Designed Active Site-Directed Peptide Inhibitor (2010), Biochemistry, 50, 240-249.
Organisms: Southampton virus
Protein: ORF1 (Q04544)
Substrates and products: Ac-DEFQLQ-4-nitroanilide + H2O -> ?; Ac-EFQLQ-4-nitroanilide + H2O -> ?; Ac-FQLQ-4-nitroanilide + H2O -> ?
Inhibitors (-): N-acetyl-L-alpha-glutamyl-L-phenylalanyl-L-glutaminyl-N-[(2E,4S)-7-amino-1-ethoxy-1,7-dioxohept-2-en-4-yl]-L-leucinamide (i.e. Michael acceptor peptidyl inhibitor (MAPI). Irreversible inhibitor in which the natural polyprotein substrate recognition sequence is linked to a propenyl ethyl ester moiety (X). The catalytic cysteine at position 139 of the enzyme is rapidly modified by the inhibitor)
KM: 0.3 mM for Ac-EFQLQ-4-nitroanilide (pH 8.5, temperature not specified in the publication); 0.8 mM for Ac-DEFQLQ-4-nitroanilide (pH 8.5, temperature not specified in the publication); 1.5 mM for Ac-FQLQ-4-nitroanilide (pH 8.5, temperature not specified in the publication)
kcat: 0.08 s-1 for Ac-FQLQ-4-nitroanilide (pH 8.5, temperature not specified in the publication); 0.14 s-1 for Ac-EFQLQ-4-nitroanilide (pH 8.5, temperature not specified in the publication); 0.33 s-1 for Ac-DEFQLQ-4-nitroanilide (pH 8.5, temperature not specified in the publication)
kcat/KM: 0.05 mM-1 s-1 for Ac-FQLQ-4-nitroanilide (pH 8.5, temperature not specified in the publication); 0.41 mM-1 s-1 for Ac-DEFQLQ-4-nitroanilide (pH 8.5, temperature not specified in the publication); 0.46 mM-1 s-1 for Ac-EFQLQ-4-nitroanilide (pH 8.5, temperature not specified in the publication)
pH optimum: 8.5 (assay at)
Crystal structure: X-ray structure of the Southampton norovirus 3C protease (SV3CP) bound to an active site-directed peptide inhibitor which has been refined at 1.7 A resolution is described
Names used: 3C protease; SV3CP

Gouvea, I.E.; Santos, J.A.; Burlandy, F.M.; Tersariol, I.L.; da Silva, E.E.; Juliano, M.A.; Juliano, L.; Cunha, R.L. Poliovirus 3C proteinase inhibition by organotelluranes (2011), Biol. Chem., 392, 587-591.
Organisms: Human poliovirus 3
Substrates and products: Abz-EALFQGPLQ-EDDnp + H2O -> Abz-EALFQ + GPLQ-EDDnp
Inhibitors (-): ammonium trichloro (dioxoethylene-O,O')tellurate; bis-vinylic organotellurane; chloro-telluroxetane
IC50: 0.0001 mM for bis-vinylic organotellurane (25°C, pH not specified in the publication); 0.00084 mM for chloro-telluroxetane (25°C, pH not specified in the publication); 0.03 mM for ammonium trichloro (dioxoethylene-O,O')tellurate (25°C, pH not specified in the publication, value above)
Temperature optimum: 25 °C (assay at)
Names used: 3C protease

Tiew, K.C.; He, G.; Aravapalli, S.; Mandadapu, S.R.; Gunnam, M.R.; Alliston, K.R.; Lushington, G.H.; Kim, Y.; Chang, K.O.; Groutas, W.C. Design, synthesis, and evaluation of inhibitors of Norwalk virus 3C protease (2011), Bioorg. Med. Chem. Lett., 21, 5315-5319.
Organisms: Norwalk virus
Substrates and products: EDANS-EDFHLQGPEDLAK-Dabcyl + H2O -> EDANS-EDFHLQ + GPEDLAK-Dabcyl
Inhibitors (-): N-[(benzyloxy)carbonyl]glycyl-N-[(2S)-1-oxo-3-(2-oxopyrrolidin-3-yl)propan-2-yl]-L-isoleucinamide; N-[(benzyloxy)carbonyl]glycyl-N-[(2S)-1-oxo-3-(2-oxopyrrolidin-3-yl)propan-2-yl]-L-leucinamide; N-[(benzyloxy)carbonyl]glycyl-N-[(2S)-1-oxo-3-(2-oxopyrrolidin-3-yl)propan-2-yl]-L-norleucinamide; N2-(morpholin-4-ylcarbonyl)-N-[(2S)-1-oxo-3-(2-oxopyrrolidin-3-yl)propan-2-yl]-L-leucinamide; N2-[(benzyloxy)carbonyl]-N-[(2S)-1-oxo-3-(2-oxopyrrolidin-3-yl)propan-2-yl]-L-leucinamide
IC50: 0.00087 mM for N-[(benzyloxy)carbonyl]glycyl-N-[(2S)-1-oxo-3-(2-oxopyrrolidin-3-yl)propan-2-yl]-L-norleucinamide (pH and temperature not specified in the publication); 0.00145 mM for N-[(benzyloxy)carbonyl]glycyl-N-[(2S)-1-oxo-3-(2-oxopyrrolidin-3-yl)propan-2-yl]-L-leucinamide (pH and temperature not specified in the publication); 0.00182 mM for N2-[(benzyloxy)carbonyl]-N-[(2S)-1-oxo-3-(2-oxopyrrolidin-3-yl)propan-2-yl]-L-leucinamide (pH and temperature not specified in the publication); 0.0072 mM for N2-(morpholin-4-ylcarbonyl)-N-[(2S)-1-oxo-3-(2-oxopyrrolidin-3-yl)propan-2-yl]-L-leucinamide (pH and temperature not specified in the publication); 0.0075 mM for N-[(benzyloxy)carbonyl]glycyl-N-[(2S)-1-oxo-3-(2-oxopyrrolidin-3-yl)propan-2-yl]-L-isoleucinamide (pH and temperature not specified in the publication)
Names used: 3C protease; 3Cpro

Baxter, A.; Chambers, M.; Edfeldt, F.; Edman, K.; Freeman, A.; Johansson, C.; King, S.; Morley, A.; Petersen, J.; Rawlins, P.; Spadola, L.; Thong, B.; Van de Poel, H.; Williams, N. Non-covalent inhibitors of rhinovirus 3C protease (2011), Bioorg. Med. Chem. Lett., 21, 777-780.
Organisms: rhinovirus A2
Inhibitors (-): (2Z)-3-[4-oxo-2-(pyridin-3-yl)-1,4-dihydroquinolin-6-yl]prop-2-enoic acid (70% effect at 0.1 mM); 2-(pyridin-3-yl)quinolin-4(1H)-one (35% effect at 0.1 mM); 4-oxo-2-(pyridin-3-yl)-1,4-dihydroquinoline-6-carbaldehyde (95% effect at 0.1 mM); 4-oxo-2-(pyridin-3-yl)-1,4-dihydroquinoline-6-carbonitrile (50% effect at 0.1 mM); 6-acetyl-2-(pyridin-3-yl)quinolin-4(1H)-one (25% effect at 0.1 mM); 7-(2-phenylethyl)-2-(pyridin-3-yl)quinolin-4(1H)-one (100% effect at 0.1 mM); 7-methoxy-2-(pyridin-3-yl)quinolin-4(1H)-one (below 10% effect at 0.1 mM); 7-methyl-2-(pyridin-3-yl)quinolin-4(1H)-one (40% effect at 0.1 mM); 7-[hydroxy(phenyl)methyl]-2-(pyridin-3-yl)quinolin-4(1H)-one (80% effect at 0.1 mM); ethyl (2Z)-3-[4-oxo-2-(pyridin-3-yl)-1,4-dihydroquinolin-6-yl]prop-2-enoate (90% effect at 0.1 mM); ethyl 3-[4-oxo-2-(pyridin-3-yl)-1,4-dihydroquinolin-6-yl]propanoate (0% effect at 0.1 mM); N-methyl-3-[4-oxo-2-(pyridin-3-yl)-1,4-dihydroquinolin-7-yl]propanamide (45% effect at 0.1 mM); N-methyl-4-oxo-2-(pyridin-3-yl)-1,4-dihydroquinoline-7-carboxamide (40% effect at 0.1 mM)
Names used: 3C protease; 3Cpro

Ramajayam, R.; Tan, K.P.; Liu, H.G.; Liang, P.H. Synthesis and evaluation of pyrazolone compounds as SARS-coronavirus 3C-like protease inhibitors (2010), Bioorg. Med. Chem., 18, 7849-7854.
Organisms: Coxsackievirus B3, Severe acute respiratory syndrome-related coronavirus
Substrates and products: Dabcyl-KTSAVLQSGFRKME-EDANS + H2O -> Dabcyl-KTSAVL + QSGFRKME-EDANS [Severe acute respiratory syndrome-related coronavirus, Coxsackievirus B3]
Inhibitors (-): 1,3-diphenyl-4-(4-carboxybenzylidene)pyrazol-5(4H)-one [Coxsackievirus B3, Severe acute respiratory syndrome-related coronavirus]; 3-phenyl-1-(3,4-dichlorophenyl)-4-(4-carboxybenzylidene)pyrazol-5(4H)-one [Coxsackievirus B3, Severe acute respiratory syndrome-related coronavirus]; 3-phenyl-1-(3-chlorophenyl)-4-(4-carboxybenzylidene)pyrazol-5(4H)-one [Coxsackievirus B3, Severe acute respiratory syndrome-related coronavirus]; 3-phenyl-1-(3-nitrophenyl)-4-(4-carboxybenzylidene)-pyrazol-5(4H)-one [Coxsackievirus B3, Severe acute respiratory syndrome-related coronavirus]; 3-phenyl-1-(4-chlorophenyl)-4-(4-carboxybenzylidene)-pyrazol-5(4H)-one [Coxsackievirus B3, Severe acute respiratory syndrome-related coronavirus]; 3-phenyl-1-(4-cyanophenyl)-4-(4-carboxybenzylidene)-pyrazol-5(4H)-one [Coxsackievirus B3, Severe acute respiratory syndrome-related coronavirus]; 3-phenyl-1-(4-fluorophenyl)-4-(4-carboxybenzylidene)pyrazol-5(4H)-one [Coxsackievirus B3, Severe acute respiratory syndrome-related coronavirus]; 3-phenyl-1-(4-methoxyphenyl)-4-(4-carboxybenzylidene)pyrazol-5(4H)-one [Coxsackievirus B3, Severe acute respiratory syndrome-related coronavirus]; 3-phenyl-1-(4-trifluoromethoxyphenyl)-4-(4-carboxybenzylidene)pyrazol-5(4H)-one [Coxsackievirus B3, Severe acute respiratory syndrome-related coronavirus]
IC50: 0.005 mM for 3-phenyl-1-(4-cyanophenyl)-4-(4-carboxybenzylidene)-pyrazol-5(4H)-one (pH 7, 25°C) [Severe acute respiratory syndrome-related coronavirus]; 0.0068 mM for 3-phenyl-1-(4-fluorophenyl)-4-(4-carboxybenzylidene)pyrazol-5(4H)-one (pH 7, 25°C) [Severe acute respiratory syndrome-related coronavirus]; 0.0084 mM for 3-phenyl-1-(3-nitrophenyl)-4-(4-carboxybenzylidene)-pyrazol-5(4H)-one (pH 7, 25°C) [Severe acute respiratory syndrome-related coronavirus]; 0.0096 mM for 3-phenyl-1-(3-nitrophenyl)-4-(4-carboxybenzylidene)-pyrazol-5(4H)-one (pH 7, 25°C) [Coxsackievirus B3]; 0.01 mM for 3-phenyl-1-(3-chlorophenyl)-4-(4-carboxybenzylidene)pyrazol-5(4H)-one (pH 7, 25°C) [Severe acute respiratory syndrome-related coronavirus]; 0.012 mM for 3-phenyl-1-(4-methoxyphenyl)-4-(4-carboxybenzylidene)pyrazol-5(4H)-one (pH 7, 25°C) [Severe acute respiratory syndrome-related coronavirus]; 0.013 mM for 3-phenyl-1-(4-chlorophenyl)-4-(4-carboxybenzylidene)-pyrazol-5(4H)-one (pH 7, 25°C) [Severe acute respiratory syndrome-related coronavirus]; 0.0166 mM for 3-phenyl-1-(4-methoxyphenyl)-4-(4-carboxybenzylidene)pyrazol-5(4H)-one (pH 7, 25°C) [Coxsackievirus B3]; 0.017 mM for 3-phenyl-1-(3-chlorophenyl)-4-(4-carboxybenzylidene)pyrazol-5(4H)-one (pH 7, 25°C) [Coxsackievirus B3]; 0.018 mM for 1,3-diphenyl-4-(4-carboxybenzylidene)pyrazol-5(4H)-one (pH 7, 25°C) [Severe acute respiratory syndrome-related coronavirus]; 0.02 mM for 3-phenyl-1-(4-cyanophenyl)-4-(4-carboxybenzylidene)-pyrazol-5(4H)-one (pH 7, 25°C) [Coxsackievirus B3]; 0.022 mM for 3-phenyl-1-(4-fluorophenyl)-4-(4-carboxybenzylidene)pyrazol-5(4H)-one (pH 7, 25°C) [Coxsackievirus B3]; 0.024 mM for 3-phenyl-1-(3,4-dichlorophenyl)-4-(4-carboxybenzylidene)pyrazol-5(4H)-one (pH 7, 25°C) [Severe acute respiratory syndrome-related coronavirus]; 0.025 mM for 3-phenyl-1-(4-chlorophenyl)-4-(4-carboxybenzylidene)-pyrazol-5(4H)-one (pH 7, 25°C) [Coxsackievirus B3]; 0.042 mM for 3-phenyl-1-(4-trifluoromethoxyphenyl)-4-(4-carboxybenzylidene)pyrazol-5(4H)-one (pH 7, 25°C) [Severe acute respiratory syndrome-related coronavirus]; 0.051 mM for 1,3-diphenyl-4-(4-carboxybenzylidene)pyrazol-5(4H)-one (pH 7, 25°C) [Coxsackievirus B3]; 0.098 mM for 3-phenyl-1-(4-trifluoromethoxyphenyl)-4-(4-carboxybenzylidene)pyrazol-5(4H)-one (pH 7, 25°C) [Coxsackievirus B3]; 0.125 mM for 3-phenyl-1-(3,4-dichlorophenyl)-4-(4-carboxybenzylidene)pyrazol-5(4H)-one (pH 7, 25°C) [Coxsackievirus B3]
pH optimum: 7 (assay at) [Severe acute respiratory syndrome-related coronavirus, Coxsackievirus B3]
Temperature optimum: 25 °C (assay at) [Severe acute respiratory syndrome-related coronavirus, Coxsackievirus B3]
Names used: 3C-like protease [Severe acute respiratory syndrome-related coronavirus, Coxsackievirus B3]

Wang, J.; Fan, T.; Yao, X.; Wu, Z.; Guo, L.; Lei, X.; Wang, J.; Wang, M.; Jin, Q.; Cui, S. Crystal structures of enterovirus 71 3C protease complexed with rupintrivir reveal the roles of catalytically important residues (2011), J. Virol., 85, 10021-10030.
Organisms: Enterovirus A71
Protein: E9LTP4 (3C pro)
Substrates and products: Dabcyl-RTATVQGPSLDFE-EDANS + H2O -> Dabcyl-RTATVQ + GPSLDFE-EDANS
Inhibitors (-): rupintrivir
IC50: 0.0023 mM for rupintrivir (pH 7.0, 30°C)
Variants: E71D (enzyme is void of catalytic activity. Structure of mutant E71D is determined: The structure shows that when Glu71 is replaced by Asp, the side chain is simply too short to reach the catalytic histidine and thus cannot provide enough electrostatic stabilization to the residue); H133G (mutant H133G has close-to-wild-type enzyme activity and substrate specificity. Due to the practical difficulty in obtaining the measurable crystals from the wild-type, H133G mutant is used); N69D (kcat/Km values are significantly reduced in mutant compared to wild-type); N69S (kcat/Km values are significantly reduced in mutant compared to wild-type); R39E (kcat/Km values are significantly reduced in mutant compared to wild-type); R39K (kcat/Km values are significantly reduced in mutant compared to wild-type); R39T (kcat/Km values are significantly reduced in mutant compared to wild-type)
pH optimum: 7 (assay at)
Temperature optimum: 30 °C (assay at)
Crystal structure: high-resolution crystal structures of the EV71 3Cpro/rupintrivir complex is determined, showing that although rupintrivir interacts with EV71 3Cpro similarly to HRV 3Cpro, the C terminus of the inhibitor cannot accommodate the leaving-group pockets of EV71 3Cpro. EV71 3Cpro possesses a surface-recessive S2' pocket that is not present in HRV 3Cpro that contributes to the additional substrate binding affinity
Names used: 3C protease; 3Cpro

Lu, G.; Qi, J.; Chen, Z.; Xu, X.; Gao, F.; Lin, D.; Qian, W.; Liu, H.; Jiang, H.; Yan, J.; Gao, G.F. Enterovirus 71 and coxsackievirus A16 3C proteases: binding to rupintrivir and their substrates and anti-hand, foot, and mouth disease virus drug design (2011), J. Virol., 85, 10319-10331.
Organisms: Coxsackievirus A16, Enterovirus A71
Substrates and products: Dabcyl-KIGNTIEALFQGPPKFRE-EDANS + H2O -> Dabcyl-KIGNTIEALFQ + GPPKFRE-EDANS [Enterovirus A71, Coxsackievirus A16]; FAGLAQAVTQGFPTEL + H2O -> FAGLAQAVTQ + GFPTEL (mutated peptide, cleavage efficacy (micromol/l/min): 2.7) [Enterovirus A71]; FAGLAQAVTQGFPTEL + H2O -> FAGLAQAVTQ + GFPTEL (mutated peptide, cleavage efficacy (micromol/l/min): 2.93) [Coxsackievirus A16]; FAGLRAAVTQGFPTEL + H2O -> FAGLRAAVTQ + GFPTEL (mutated peptide, cleavage efficacy (micromol/l/min): 4.11) [Enterovirus A71]; FAGLRAAVTQGFPTEL + H2O -> FAGLRAAVTQ + GFPTEL (mutated peptide, cleavage efficacy (micromol/l/min): 4.45) [Coxsackievirus A16]; FAGLRQAVEQGFPTEL + H2O -> FAGLRQAVEQ + GFPTEL (mutated peptide, cleavage efficacy (micromol/l/min): 3.65) [Enterovirus A71]; FAGLRQAVEQGFPTEL + H2O -> FAGLRQAVEQ + GFPTEL (mutated peptide, cleavage efficacy (micromol/l/min): 3.79) [Coxsackievirus A16]; FAGLRQAVFQGFPTEL + H2O -> FAGLRQAVFQ + GFPTEL (mutated peptide, cleavage efficacy (micromol/l/min): 14.22) [Enterovirus A71]; FAGLRQAVFQGFPTEL + H2O -> FAGLRQAVFQ + GFPTEL (mutated peptide, cleavage efficacy (micromol/l/min): 18.65) [Coxsackievirus A16]; FAGLRQAVKQGFPTEL + H2O -> FAGLRQAVKQ + GFPTEL (mutated peptide, cleavage efficacy (micromol/l/min): 0.902) [Enterovirus A71, Coxsackievirus A16]; FAGLRQAVKQGIPTEL + H2O -> FAGLRQAVKQ + GIPTEL (cleavage efficacy (micromol/l/min): 0.3) [Enterovirus A71, Coxsackievirus A16]; FAGLRQAVTQGFPTEL + H2O -> FAGLRQAVTQ + GFPTEL (cleavage efficacy (micromol/l/min): 5.77) [Coxsackievirus A16]; FAGLRQAVTQGFPTEL + H2O -> FAGLRQAVTQ + GFPTEL (reference peptide, cleavage efficacy (micromol/l/min): 5.08) [Enterovirus A71]; FAGLRQAVTQSFPTEL + H2O -> FAGLRQAVTQ + SFPTEL (mutated peptide, cleavage efficacy (micromol/l/min): 0.21) [Enterovirus A71]; FAGLRQAVTQSFPTEL + H2O -> FAGLRQAVTQ + SFPTEL (mutated peptide, cleavage efficacy (micromol/l/min): 0.27) [Coxsackievirus A16]; IGNTIEALFQGPPKFR + H2O -> IGNTIEALFQ + GPPKFR (cleavage efficacy (micromol/l/min): 10.72) [Coxsackievirus A16]; IGNTIEALFQGPPKFR + H2O -> IGNTIEALFQ + GPPKFR (cleavage efficacy (micromol/l/min): 8.37) [Enterovirus A71]; ILGIPIVQKQSASWLK + H2O -> ILGIPIVQKQ + SASWLK (cleavage efficacy (micromol/l/min): 0.055) [Enterovirus A71]; ILGIPIVQKQSASWLK + H2O -> ILGIPIVQKQ + SASWLK (cleavage efficacy (micromol/l/min): 0.063) [Coxsackievirus A16]; KPVLRTATVQGPSLDF + H2O -> KPVLRTATVQ + GPSLDF (cleavage efficacy (micromol/l/min): 4.1) [Enterovirus A71]; KPVLRTATVQGPSLDF + H2O -> KPVLRTATVQ + GPSLDF (cleavage efficacy (micromol/l/min): 4.3) [Coxsackievirus A16]; LKRGYFASEQGEIQWM + H2O -> LKRGYFASEQ + GEIQWM (cleavage efficacy (micromol/l/min): 5.01) [Enterovirus A71]; LKRGYFASEQGEIQWM + H2O -> LKRGYFASEQ + GEIQWM (cleavage efficacy (micromol/l/min): 5.09) [Coxsackievirus A16]; LKRSYFASEQGEIQWV + H2O -> LKRSYFASEQ + GEIQWV (cleavage efficacy (micromol/l/min): 8.26) [Enterovirus A71]; LKRSYFASEQGEIQWV + H2O -> LKRSYFASEQ + GEIQWV (cleavage efficacy (micromol/l/min): 9.78) [Coxsackievirus A16]; LWLDEEAMEQGVSDYI + H2O -> LWLDEEAMEQ + GVSDYI (cleavage efficacy (micromol/l/min): 0.22) [Enterovirus A71]; LWLDEEAMEQGVSDYI + H2O -> LWLDEEAMEQ + GVSDYI (cleavage efficacy (micromol/l/min): 0.23) [Coxsackievirus A16]; VIYKLFAGFQGAYSGA + H2O -> VIYKLFAGFQ + GAYSGA (cleavage efficacy (micromol/l/min): 0.56) [Enterovirus A71]; VIYKLFAGFQGAYSGA + H2O -> VIYKLFAGFQ + GAYSGA (cleavage efficacy (micromol/l/min): 0.63) [Coxsackievirus A16]
Inhibitors (-): rupintrivir [Coxsackievirus A16, Enterovirus A71]
IC50: 0.00165 mM for rupintrivir (pH 6.5, 25°C) [Enterovirus A71]; 0.002 mM for rupintrivir (pH 6.5, 25°C) [Coxsackievirus A16]
Variants: C147A (catalytically inactive mutant is successfully crystallized in the presence of peptide KPVLRTATVQGPSLDF. Mutant also folds into two domains and exhibits extremely high structural similarity to its coxsackievirus counterpart) [Enterovirus A71, Coxsackievirus A16]
pH optimum: 6.5 (assay at) [Enterovirus A71, Coxsackievirus A16]
Temperature optimum: 25 °C (assay at) [Enterovirus A71, Coxsackievirus A16]
Cloning: expressed in Escherichia coli [Enterovirus A71, Coxsackievirus A16]
Names used: 3C protease [Enterovirus A71, Coxsackievirus A16]